EC 2.4.1.34, 1,3-beta-glucan synthase (SABIO-RK enzyme)
Other names: UDP-glucose:(1->3)-beta-D-glucan 3-beta-D-glucosyltransferase; 1,3-beta-D-glucan---UDP glucosyltransferase; UDP-glucose---1,3-beta-D-glucan glucosyltransferase; callose synthetase; 1,3-beta-D-glucan-UDP glucosyltransferase; UDP-glucose-1,3-beta-D-glucan glucosyltransferase; paramylon synthetase; UDP-glucose-beta-glucan glucosyltransferase; GS-II; (1,3)-beta-glucan (callose) synthase; beta-1,3-glucan synthase; beta-1,3-glucan synthetase; 1,3-beta-D-glucan synthetase; 1,3-beta-D-glucan synthase; 1,3-beta-glucan-uridine diphosphoglucosyltransferase; callose synthase; UDP-glucose-1,3-beta-glucan glucosyltransferase; UDP-glucose:(1,3)beta-glucan synthase; uridine diphosphoglucose-1,3-beta-glucan glucosyltransferase; UDP-glucose:1,3-beta-D-glucan 3-beta-D-glucosyltransferase
Class: Transferases > Glycosyltransferases > Hexosyltransferases

Reactions measured:
- UDPglucose + 1,3-beta-D-Glucan <-> UDP + 1,3-beta-D-Glucan